Linking Lipids to Alzheimer’s Disease: Cholesterol and Beyond
Linking Lipids to Alzheimer’s Disease: Cholesterol and Beyond. Gilbert Di Paolo, et al. Nat Rev Neurosci. ;12(5):284-296. PMC3321383, F2

(a) The β-amyloid precursor protein (APP) undergoes amyloidogenic processing mediated either by β- and γ-secretases to yield amyloid β-peptide (Aβ) (purple rectangles). Amyloidogenic processing of APP largely occurs in lipid rafts. Cholesterol and LRP, an ApoE receptor, promote the localization of BACE1 to lipid rafts. GGPP (a short chain isoprenoid) has been shown to promote the association of the γ-secretase complex with lipid rafts. Several lipids (shown in bold text) and lipid metabolizing proteins (italicized bold text) influence APP processing through a variety of mechanisms. (b) APP is also subjected in neurons to a non-amyloidogenic pathway mediated by α-secretase. Localization of APP to non-lipid raft compartments favors processing by α-secretase. Isoprenoids, diaglycerol and phospholipase C (PLC) have been shown to promote the non-amyloidogenic pathway. (c) The relative abundance or absence of the lipids listed on the figure directly influences the activity of BACE1 or γ-secretase. Increased levels of cholesterol or ceramide enhance the activity of BACE1. Cholesterol and sphingolipids are positive modulators of γ-secretase activity while SMase and PLD1 have been identified as negative modulators of γ-secretase activity. PLC-mediated hydrolysis of PtdIns(4,5)P2 promotes amyloidogenesis by stimulating γ-secretase activity and PtdIns(4,5)P2 has been shown to directly inhibit γ-secretase activity.

Text mining of the figure suggests these Homo sapiens genes: APP, BACE1, PLD1
